MNXR137722: S-2-hydroxylauroyl-ACP synthase

Reaction: 2 Dodecanoyl-ACP (MNXM726235) + O2 (MNXM735438) = 2 2-hydroxydodecanoyl-[acyl-carrier protein] (MNXM9839)
Not balanced or not checked.

The same reaction in each source database:
- ModelSEED rxn13792 (S-2-hydroxylauroyl-ACP synthase; 2HDDACPs): 0.5 O2 + Dodecanoyl-ACP = 2-hydroxydodecanoyl-[acyl-carrier protein]
